Reaction: Diacylglycerol (homo sapiens, C16:0, C18:0) cytosol + phosphate = Pa hs 16 0 18 0 + H2O
Not balanced or not checked.
Compounds:
- Diacylglycerol (homo sapiens, C16:0, C18:0) cytosol (MNXM146143; biggM:dag_hs_16_0_18_0)
- phosphate (MNXM9; chebi:43474), HO4P, charge -2, SMILES [H]OP(=O)([O-])[O-]
- Pa hs 16 0 18 0 (MNXM147250; biggM:pa_hs_16_0_18_0)
- H2O (WATER; mnx:WATER), H2O, charge 0, SMILES [H]O[H]

The same reaction in each source database:
- BiGG: Phosphate + Diacylglycerol (homo sapiens, C16:0, C18:0) cytosol = H2O H2O + Pa hs 16 0 18 0[c]

Names: PPAP 16 0 18 0

Source identifiers: BiGG PPAP_16_0_18_0
MetaNetX MNXR103075
